BioModels MODEL1006230069: Maltsev2009_PacemakerCellModel_nonSteadyState

Publication: PMID 19136600

This a model from the article:
Synergism of coupled subsarcolemmal Ca2+ clocks and sarcolemmal voltage clocks confers robust and flexible pacemaker function in a novel pacemaker cell model.
Maltsev VA, Lakatta EG. Am J Physiol Heart Circ Physiol 2009 Mar;296(3):H594-615 19136600 ,
Abstract:
Recent experimental studies have demonstrated that sinoatrial node cells (SANC) generate spontaneous, rhythmic, local subsarcolemmal Ca(2+) releases (Ca(2+) clock), which occur during late diastolic depolarization (DD) and interact with the classic sarcolemmal voltage oscillator (membrane clock) by activating Na(+)-Ca(2+) exchanger current (I(NCX)). This and other interactions between clocks, however, are not captured by existing essentially membrane-delimited cardiac pacemaker cell numerical models. Using wide-scale parametric analysis of classic formulations of membrane clock and Ca(2+) cycling, we have constructed and initially explored a prototype rabbit SANC model featuring both clocks. Our coupled oscillator system exhibits greater robustness and flexibility than membrane clock operating alone. Rhythmic spontaneous Ca(2+) releases of sarcoplasmic reticulum (SR)-based Ca(2+) clock ignite rhythmic action potentials via late DD I(NCX) over much broader ranges of membrane clock parameters [e.g., L-type Ca(2+) current (I(CaL)) and/or hyperpolarization-activated ("funny") current (I(f)) conductances]. The system Ca(2+) clock includes SR and sarcolemmal Ca(2+) fluxes, which optimize cell Ca(2+) balance to increase amplitudes of both SR Ca(2+) release and late DD I(NCX) as SR Ca(2+) pumping rate increases, resulting in a broad pacemaker rate modulation (1.8-4.6 Hz). In contrast, the rate modulation range via membrane clock parameters is substantially smaller when Ca(2+) clock is unchanged or lacking. When Ca(2+) clock is disabled, the system parametric space for fail-safe SANC operation considerably shrinks: without rhythmic late DD I(NCX) ignition signals membrane clock substantially slows, becomes dysrhythmic, or halts. In conclusion, the Ca(2+) clock is a new critical dimension in SANC function. A synergism of the coupled function of Ca(2+) and membrane clocks confers fail-safe SANC operation at greatly varying rates.
This model was taken from the CellML repository and automatically converted to SBML.
The original model was: Maltsev VA, Lakatta EG. (2009) - version=1.0
The original CellML model was created by:
Catherine Lloyd
The University of Auckland


Rules and equations
- d(Vm_Vm)/dt = (-(i_CaL + i_CaT + i_f + i_st + i_Kr + i_Ks + i_to + i_sus + i_NaK + i_NaCa + i_b_Ca + i_b_Na)) / Cm
- d(dL)/dt = (dL_infinity - dL) / tau_dL
- d(fL)/dt = (fL_infinity - fL) / tau_fL
- d(fCa)/dt = (fCa_infinity - fCa) / tau_fCa
- d(dT)/dt = (dT_infinity - dT) / tau_dT
- d(fT)/dt = (fT_infinity - fT) / tau_fT
- d(paS)/dt = (pa_infinity - paS) / tau_paS
- d(paF)/dt = (pa_infinity - paF) / tau_paF
- d(pi_)/dt = (pi_infinity - pi_) / tau_pi
- d(n)/dt = (n_infinity - n) / tau_n
- d(q)/dt = (q_infinity - q) / tau_q
- d(r)/dt = (r_infinity - r) / tau_r
- d(y)/dt = (y_infinity - y) / tau_y
- d(qa)/dt = (qa_infinity - qa) / tau_qa
- d(qi)/dt = (qi_infinity - qi) / tau_qi
- d(R_j_SRCarel)/dt = kim * RI - kiSRCa * Ca_sub_calcium_dynamics * R_j_SRCarel - (koSRCa * Ca_sub_calcium_dynamics^2 * R_j_SRCarel - kom * O)
- d(O)/dt = koSRCa * Ca_sub_calcium_dynamics^2 * R_j_SRCarel - kom * O - (kiSRCa * Ca_sub_calcium_dynamics * O - kim * I)
- d(I)/dt = kiSRCa * Ca_sub_calcium_dynamics * O - kim * I - (kom * I - koSRCa * Ca_sub_calcium_dynamics^2 * RI)
- d(RI)/dt = kom * I - koSRCa * Ca_sub_calcium_dynamics^2 * RI - (kim * RI - kiSRCa * Ca_sub_calcium_dynamics * R_j_SRCarel)
- d(fTC)/dt = delta_fTC
- d(fTMC)/dt = delta_fTMC
- d(fTMM)/dt = delta_fTMM
- d(fCMi)/dt = delta_fCMi
- d(fCMs)/dt = delta_fCMs
- d(fCQ)/dt = delta_fCQ
- d(Cai)/dt = (j_Ca_dif * V_sub - j_up * V_nsr) / V_i - (CM_tot * delta_fCMi + TC_tot * delta_fTC + TMC_tot * delta_fTMC)
- d(Ca_sub_calcium_dynamics)/dt = j_SRCarel * V_jsr / V_sub - ((i_CaL + i_CaT + i_b_Ca - 2 * i_NaCa) / (2 * F * V_sub) + j_Ca_dif + CM_tot * delta_fCMs)
- d(Ca_nsr)/dt = j_up - j_tr * V_jsr / V_nsr
- d(Ca_jsr)/dt = j_tr - (j_SRCarel + CQ_tot * delta_fCQ)
- E_Na = R_model_parameters * T / F * ln(Nao / Nai)
- E_K = R_model_parameters * T / F * ln(Ko / Ki)
- E_Ks = R_model_parameters * T / F * ln((Ko + 0.12 * Nao) / (Ki + 0.12 * Nai))
- i_CaL = Cm * g_CaL * (Vm_Vm - E_CaL) * dL * fL * fCa
- dL_infinity = 1 / (1 + exp((-(Vm_i_CaL_dL_gate + 13.5)) / 6))
- tau_dL = 1 / (alpha_dL + beta_dL)
- alpha_dL = (-0.02839) * (adVm + 35) / (exp((-(adVm + 35)) / 2.5) - 1) - 0.0849 * adVm / (exp((-adVm) / 4.8) - 1)
- adVm = {-35 if Vm_i_CaL_dL_gate = -35; 1e-05 if Vm_i_CaL_dL_gate = 0; otherwise Vm_i_CaL_dL_gate}
- beta_dL = 0.01143 * (bdVm - 5) / (exp((bdVm - 5) / 2.5) - 1)
- bdVm = {5.00001 if Vm_i_CaL_dL_gate = 5; otherwise Vm_i_CaL_dL_gate}
- fL_infinity = 1 / (1 + exp((Vm_i_CaL_fL_gate + 35) / 7.3))
- tau_fL = 44.3 + 257.1 * exp(-((Vm_i_CaL_fL_gate + 32.5) / 13.9)^2)
- fCa_infinity = Km_fCa / (Km_fCa + Ca_sub_i_CaL_fCa_gate)
- tau_fCa = fCa_infinity / alpha_fCa
- i_CaT = Cm * g_CaT * (Vm_Vm - E_CaT) * dT * fT
- dT_infinity = 1 / (1 + exp((-(Vm_i_CaT_dT_gate + 26.3)) / 6))
- tau_dT = 1 / (1.068 * exp((Vm_i_CaT_dT_gate + 26.3) / 30) + 1.068 * exp((-(Vm_i_CaT_dT_gate + 26.3)) / 30))
- fT_infinity = 1 / (1 + exp((Vm_i_CaT_fT_gate + 61.7) / 5.6))
- tau_fT = 1 / (0.0153 * exp((-(Vm_i_CaT_fT_gate + 61.7)) / 83.3) + 0.015 * exp((Vm_i_CaT_fT_gate + 61.7) / 15.38))
- i_Kr = Cm * g_Kr * (Vm_Vm - E_K) * (0.6 * paF + 0.4 * paS) * pi_
- pa_infinity = 1 / (1 + exp((-(Vm_i_Kr_pa_gate + 23.2)) / 10.6))
- tau_paS = 0.846554 / (0.0042 * exp(Vm_i_Kr_pa_gate / 17) + 0.00015 * exp((-Vm_i_Kr_pa_gate) / 21.6))
- tau_paF = 0.846554 / (0.0372 * exp(Vm_i_Kr_pa_gate / 15.9) + 0.00096 * exp((-Vm_i_Kr_pa_gate) / 22.5))
- pi_infinity = 1 / (1 + exp((Vm_i_Kr_pi_gate + 28.6) / 17.1))
- tau_pi = 1 / (0.1 * exp((-Vm_i_Kr_pi_gate) / 54.645) + 0.656 * exp(Vm_i_Kr_pi_gate / 106.157))
- i_Ks = Cm * g_Ks * (Vm_Vm - E_Ks) * n^2
- n_infinity = alpha_n / (alpha_n + beta_n)
- tau_n = 1 / (alpha_n + beta_n)
- alpha_n = 0.014 / (1 + exp((-(Vm_i_Ks_n_gate - 40)) / 9))
- beta_n = 0.001 * exp((-Vm_i_Ks_n_gate) / 45)
- i_to = Cm * g_to * (Vm_Vm - E_K) * q * r
- i_sus = Cm * g_sus * (Vm_Vm - E_K) * r
- q_infinity = 1 / (1 + exp((Vm_AP_sensitive_currents_q_gate + 49) / 13))
- tau_q = 6.06 + 39.102 / (0.57 * exp((-0.08) * (Vm_AP_sensitive_currents_q_gate + 44)) + 0.065 * exp(0.1 * (Vm_AP_sensitive_currents_q_gate + 45.93)))
- r_infinity = 1 / (1 + exp((-(Vm_AP_sensitive_currents_r_gate - 19.3)) / 15))
- tau_r = 2.75352 + 14.4052 / (1.037 * exp(0.09 * (Vm_AP_sensitive_currents_r_gate + 30.61)) + 0.369 * exp((-0.12) * (Vm_AP_sensitive_currents_r_gate + 23.84)))
- i_f_Na = Cm * 0.3833 * g_if * (Vm_Vm - E_Na) * y^2
- i_f_K = Cm * 0.6167 * g_if * (Vm_Vm - E_K) * y^2
- i_f = i_f_Na + i_f_K
- y_infinity = 1 / (1 + exp((Vm_i_f_y_gate - VIf_half) / 13.5))
- tau_y = 0.716653 / (exp((-(Vm_i_f_y_gate + 386.9)) / 45.302) + exp((Vm_i_f_y_gate - 73.08) / 19.231))
- i_st = Cm * g_st * (Vm_Vm - E_st) * qa * qi
- qa_infinity = 1 / (1 + exp((-(Vm_i_st_qa_gate + 57)) / 5))
- tau_qa = 1 / (alpha_qa + beta_qa)
- alpha_qa = 1 / (0.15 * exp((-Vm_i_st_qa_gate) / 11) + 0.2 * exp((-Vm_i_st_qa_gate) / 700))
- beta_qa = 1 / (16 * exp(Vm_i_st_qa_gate / 8) + 15 * exp(Vm_i_st_qa_gate / 50))
- qi_infinity = alpha_qi / (alpha_qi + beta_qi)
- tau_qi = 6.65 / (alpha_qi + beta_qi)
- alpha_qi = 1 / (3100 * exp(Vm_i_st_qi_gate / 13) + 700 * exp(Vm_i_st_qi_gate / 70))
- beta_qi = 1 / (95 * exp((-Vm_i_st_qi_gate) / 10) + 50 * exp((-Vm_i_st_qi_gate) / 700)) + 0.000229 / (1 + exp((-Vm_i_st_qi_gate) / 5))
- i_b_Na = Cm * g_b_Na * (Vm_Vm - E_Na)
- i_NaK = Cm * i_NaK_max / ((1 + (Km_Kp / Ko)^1.2) * (1 + (Km_Nap / Nai)^1.3) * (1 + exp((-(Vm_Vm - E_Na + 120)) / 30)))
- i_b_Ca = Cm * g_b_Ca * (Vm_Vm - E_CaL)
- i_NaCa = Cm * kNaCa * (x2 * k21 - x1 * k12) / (x1 + x2 + x3 + x4)
- x1 = k41 * k34 * (k23 + k21) + k21 * k32 * (k43 + k41)
- x2 = k32 * k43 * (k14 + k12) + k41 * k12 * (k34 + k32)
- x3 = k14 * k43 * (k23 + k21) + k12 * k23 * (k43 + k41)
- x4 = k23 * k34 * (k14 + k12) + k14 * k21 * (k34 + k32)
- k43 = Nai / (K3ni + Nai)
- RTOnF = R_model_parameters * T / F
- k12 = Ca_sub_calcium_dynamics / Kci * exp((-Qci) * Vm_Vm / RTOnF) / di
- k14 = Nai / K1ni * Nai / K2ni * (1 + Nai / K3ni) * exp(Qn * Vm_Vm / (2 * RTOnF)) / di
- k41 = exp((-Qn) * Vm_Vm / (2 * RTOnF))
- di = 1 + Ca_sub_calcium_dynamics / Kci * (1 + exp((-Qci) * Vm_Vm / RTOnF) + Nai / Kcni) + Nai / K1ni * (1 + Nai / K2ni * (1 + Nai / K3ni))
- k34 = Nao / (K3no + Nao)
- k21 = Cao / Kco * exp(Qco * Vm_Vm / RTOnF) / do
- k23 = Nao / K1no * Nao / K2no * (1 + Nao / K3no) * exp((-Qn) * Vm_Vm / (2 * RTOnF)) / do
- k32 = exp(Qn * Vm_Vm / (2 * RTOnF))
- do = 1 + Cao / Kco * (1 + exp(Qco * Vm_Vm / RTOnF)) + Nao / K1no * (1 + Nao / K2no * (1 + Nao / K3no))
- j_SRCarel = ks * O * (Ca_jsr - Ca_sub_calcium_dynamics)
- kCaSR = MaxSR - (MaxSR - MinSR) / (1 + (EC50_SR / Ca_jsr)^HSR)
- koSRCa = koCa / kCaSR
- kiSRCa = kiCa * kCaSR
- j_Ca_dif = (Ca_sub_calcium_dynamics - Cai) / tau_dif_Ca
- j_up = P_up / (1 + K_up / Cai)
- j_tr = (Ca_nsr - Ca_jsr) / tau_tr
- delta_fTC = kf_TC * Cai * (1 - fTC) - kb_TC * fTC
- delta_fTMC = kf_TMC * Cai * (1 - (fTMC + fTMM)) - kb_TMC * fTMC
- delta_fTMM = kf_TMM * Mgi * (1 - (fTMC + fTMM)) - kb_TMM * fTMM
- delta_fCMi = kf_CM * Cai * (1 - fCMi) - kb_CM * fCMi
- delta_fCMs = kf_CM * Ca_sub_calcium_dynamics * (1 - fCMs) - kb_CM * fCMs
- delta_fCQ = kf_CQ * Ca_jsr * (1 - fCQ) - kb_CQ * fCQ
- V_cell = 0.001 * pi * R_cell^2 * L_cell
- V_sub = 0.001 * 2 * pi * L_sub * (R_cell - L_sub / 2) * L_cell
- V_jsr = V_jsr_part * V_cell
- V_i = V_i_part * V_cell - V_sub
- V_nsr = V_nsr_part * V_cell

Parameters
Vm_Vm (Vm) = -65; E_CaL = 45; g_CaL = 0.464; dL = 0; Vm_i_CaL_dL_gate (Vm); time_i_CaL_dL_gate (time); fL = 1; Vm_i_CaL_fL_gate (Vm); time_i_CaL_fL_gate (time); fCa = 1; alpha_fCa = 0.021; Km_fCa = 0.00035
Vm_i_CaL_fCa_gate (Vm); Ca_sub_i_CaL_fCa_gate (Ca_sub); time_i_CaL_fCa_gate (time); g_CaT = 0.1832; E_CaT = 45; dT = 0; Vm_i_CaT_dT_gate (Vm); time_i_CaT_dT_gate (time); fT = 1; Vm_i_CaT_fT_gate (Vm); time_i_CaT_fT_gate (time); g_Kr = 0.0811397
paS = 0; paF = 0; Vm_i_Kr_pa_gate (Vm); time_i_Kr_pa_gate (time); pi_ = 1; Vm_i_Kr_pi_gate (Vm); time_i_Kr_pi_gate (time); g_Ks = 0.0259; n = 0; Vm_i_Ks_n_gate (Vm); time_i_Ks_n_gate (time); g_to = 0.252
g_sus = 0.02; q = 1; Vm_AP_sensitive_currents_q_gate (Vm); time_AP_sensitive_currents_q_gate (time); r = 0; Vm_AP_sensitive_currents_r_gate (Vm); time_AP_sensitive_currents_r_gate (time); g_if = 0.15; y = 1; VIf_half = -64; Vm_i_f_y_gate (Vm); time_i_f_y_gate (time)
g_st = 0.003; E_st = 37.4; qa = 0; Vm_i_st_qa_gate (Vm); time_i_st_qa_gate (time); qi = 1; Vm_i_st_qi_gate (Vm); time_i_st_qi_gate (time); g_b_Na = 0.00486; Km_Kp = 1.4; Km_Nap = 14; i_NaK_max = 2.88
g_b_Ca = 0.0006; kNaCa = 187.5; Qci = 0.1369; Qn = 0.4315; Qco = 0; K3ni = 26.44; Kci = 0.0207; K1ni = 395.3; K2ni = 2.289; Kcni = 26.44; K3no = 4.663; K1no = 1628
K2no = 561.4; Kco = 3.663; R_j_SRCarel (R) = 0.749996; O = 3.4e-06; I = 1.1e-06; RI = 0.25; ks = 250000; MaxSR = 15; MinSR = 1; EC50_SR = 0.45; HSR = 2.5; koCa = 10
kiCa = 0.5; kim = 0.005; kom = 0.06; tau_dif_Ca = 0.04; tau_tr = 40; P_up = 0.012; K_up = 0.0006; TC_tot = 0.031; TMC_tot = 0.062; CM_tot = 0.045; CQ_tot = 10; fTMM = 0.69
fCMi = 0.042; fCMs = 0.089; fTC = 0.02; fTMC = 0.22; fCQ = 0.032; kf_TC = 88.8; kf_TMM = 2.277; kf_TMC = 227.7; kf_CM = 227.7; kf_CQ = 0.534; kb_TC = 0.446; kb_TMC = 0.00751
kb_TMM = 0.751; kb_CM = 0.542; kb_CQ = 0.445; Cai = 0.0001; Ca_nsr = 1.35; Ca_jsr = 0.029; Ca_sub_calcium_dynamics (Ca_sub) = 0.000223; Cao = 2; Nai = 10; Nao = 140; Ki = 140; Ko = 5.4
Mgi = 2.5; R_model_parameters (R) = 8314.4; T = 310.15; F = 96485; Cm = 32; V_jsr_part = 0.0012; V_i_part = 0.46; V_nsr_part = 0.0116; R_cell = 4; L_cell = 70; L_sub = 0.02